MNXR102298: Sterol 12-alpha-hydroxylase (nadh)

Reaction: NADH (MNXM10) + H(+) (MNXM1) + 7alpha-hydroxycholest-4-en-3-one (MNXM730346) + O2 (MNXM735438) = 7alpha,12alpha-dihydroxycholest-4-en-3-one (MNXM741570) + NAD(+) (MNXM8) + H2O (WATER)
Mass and charge balanced.

The same reaction in each source database:
- BiGG P4508B13r (Sterol 12-alpha-hydroxylase (nadh)): H2O H2O + Nicotinamide adenine dinucleotide + 7alpha,12alpha-Dihydroxycholest-4-en-3-one = H+ + Nicotinamide adenine dinucleotide - reduced + O2 O2 + 7alpha-Hydroxycholest-4-en-3-one
- VMH P4508B13r: O2 + h + Nicotinamide adenine dinucleotide - reduced + 7alpha-hydroxycholest-4-en-3-one => Water + Nicotinamide adenine dinucleotide + 7alpha,12alpha-Dihydroxycholest-4-en-3-one
